Clec2d (MGI:MGI:2135589)
Organism: Mus musculus
Type: Gene Ontology causal activity model

Annotated activities:
- Clec2d has carbohydrate binding [sequence similarity: PMID 11398965]
- Clec2d acts causally upstream of or within cellular defense response [author statement supported by traceable reference: PMID 11398965]
- Clec2d acts causally upstream of or within negative regulation of osteoclast differentiation [direct assay: PMID 12374791]
- Clec2d acts causally upstream of or within protection from natural killer cell mediated cytotoxicity [direct assay: PMID 12858173]
- Clec2d has natural killer cell lectin-like receptor binding [direct assay: PMID 12858173]
- Clec2d has protein binding [physical interaction: PMID 14990792]
- Clec2d has transmembrane signaling receptor activity [sequence similarity: PMID 11398965]
Other statements:
- Clec2d (located in external side of plasma membrane) [direct assay: PMID 14990792]
- Clec2d (located in plasma membrane) [author statement supported by traceable reference: PMID 11398965]